# Single-pass type III membrane protein
Organism: Homo sapiens
Source: UniProt location, features

Members (49):
ACSL1, ACSL3, ACSL4, ACSL5, ACSL6, ANKLE2, C1orf210, CBARP, CISD1, DIO1, DIO2, EBAG9, EDA2R, EPHX1, FXYD2, GYPC, KLB, LAT, LAT2, LAX1, LIME1, MLANA, NFE2L1, OST4, PAG1, PNPLA6, PNPLA7, PRR7, RARRES1, RRBP1, RTP1, RTP2, RTP3, RTP4, SEMA5B, SIGIRR, SMAGP, STBD1, STOML1, STOML3, SYT14, SYT15, SYT8, TEX264, TNFRSF13B, TNFRSF13C, TNFRSF17, TRAT1, UNC5CL